C1a-C1a:C5a+*-*+Z:*-*
KEGG reaction class RC02964 (atom-type changes at the reaction centre, the different atoms and the matched atoms)

Substrate-product pairs:
- Acetyl-CoA / Methyl-Co(III) corrinoid protein

Reactions:
- Acetyl-CoA + Co(I) corrinoid protein + H+ <=> CO + Methyl-Co(III) corrinoid protein + CoA (R08433)

Orthologs:
- acetyl-CoA synthase [EC:2.3.1.169] (K14138)
